# DNA excision repair protein ERCC-6-like (gene ERCC6L, UniProt Q2NKX8, HMDBP11732, locus Xq13.1); also called ATP-dependent helicase ERCC6-like, PLK1-interacting checkpoint helicase, Tumor antigen BJ-HCC-15

Organism: Homo sapiens
EC: 3.6.4.12
Specific function: DNA helicase that acts as an essential component of the spindle assembly checkpoint. Contributes to the mitotic checkpoint by recruiting MAD2 to kinetochores and monitoring tension on centromeric chromatin. Acts as a tension sensor that associates with catenated DNA which is stretched under tension until it is resolved during anaphase.

## Associated metabolites
Adenosine triphosphate; Water; ADP; Phosphate

## Gene Ontology
Biological process: cell division; mitotic prometaphase
Cellular component: condensed chromosome kinetochore; cytosol
Molecular function: ATP binding; DNA binding; helicase activity